# ABHD6
Organism: Homo sapiens
Identifier: Q9BV23
Protein name: Monoacylglycerol lipase ABHD6

Regulation collected from pathway and interaction resources:
- AR (Androgen receptor) regulates transcription of ABHD6 [HTRIdb; PMID 20610535]

Intercellular roles and location: intracellular, receptor, transmembrane, transmembrane predicted